Schematic illustration of the TGFB/ENaC pathway in a generalized alveolar epithelial cell monolayer, described in this study
TGF-β directs trafficking of the epithelial sodium channel ENaC which has implications for ion and fluid transport in acute lung injury. Dorothea M. Peters, et al. Proc Natl Acad Sci U S A. 2014 Jan 21;111(3):E374-E383. PMC3903252, F7

Schematic illustration of the TGF-β/ENaC pathway in a generalized alveolar epithelial cell monolayer, described in this study. In healthy lungs, latent TGF-β is inactive, and the Na+/K+-ATPase and ENaC drive Na+ absorption, maintaining fluid influx and reabsorption in equilibrium, and epithelial lining fluid volume at an appropriate level. Activation of latent TGF-β by elastase- (), integrin- (), or protease-activated receptor (PAR)-dependent mechanisms () in acute lung injury has been described. TGF-β is implicated in chronic (gene regulatory) effects (green arrows), including loss of cell–cell junctions (), down-regulation of SCNN1A (), and epithelial-to-mesenchymal transition (), leading to barrier failure. TGF-β–neutralizing antibodies (nAb) or soluble type II receptors (sTgfbr2) reduce the deleterious effects of TGF-β (). We report here an acute effect of TGF-β on alveolar fluid reabsorption. In the unique signaling pathway delineated (dark gray arrows), TGF-β, acting through the type I TGF-β receptor, induces Smad2/3 phosphorylation, which activates PLD1, which generates PA from phosphatidylcholine (PC). PA activates PIP5K1α, which drives NOX4 activation, perhaps by PtdIns(4,5)P2 formation from phosphatidylinositol 4′-monophosphate (PI4P). Activated NOX4 generates ROS, which promote βENaC internalization that is dependent on Cys43, which leads to loss of Na+-absorbing capacity of the epithelial cell and alveolar flooding, promoting persistence of alveolar edema. The targets of reagents used in this study are also illustrated.

Possible Homo sapiens genes, matched automatically to the figure's text: SMAD2, SMAD3, PC, PIP5K1A, NOX4
